YjdR regulon
Streptococcus suis 05ZYH33, RegPrecise 3

Biological process: Multidrug resistance
Regulator family: MarR
Regulator locus tag: SSU05_2039
Regulog: YjdR - Streptococcaceae
Regulator type: Transcription factor
Size: 4 genes in 1 operons
Method: comparative genomics reconstruction; positions are relative to the first gene's start codon

Regulated operons:
- yjdR-ydaG-ydbA-ydbA. Sites: ATAGTTCTTAAGAGAACTAT at -61 (score 6.6); ATAGTTCTCATGGTAATTAT at -40 (score 5.9). Genes: yjdR (SSU05_2039): Predicted multidrug resistance transcriptional regulator, MarR family; ydaG (SSU05_2038): Predicted ABC multidrug transporter, ATP-binding and permease protein; ydbA (SSU05_2037): Predicted ABC multidrug transporter, ATP-binding and permease protein; ydbA (SSU05_2036): Predicted ABC multidrug transporter, ATP-binding and permease protein.
